Pathway: fatty acid biosynthesis
Organism: Burkholderia thailandensis (strain ATCC 700388 / DSM 13276 / CCUG 48851 / CIP 106301 / E264)

Class: Lipid metabolism

Member: Acyl carrier protein, gene acpP (BTH_I1720), UniProt Q2SXU4
  Location: Cytoplasm
  Function: Carrier of the growing fatty acid chain in fatty acid biosynthesis.
  Evidence for the pathway: by sequence model
Member: Beta-ketoacyl-[acyl-carrier-protein] synthase III, gene fabH (BTH_I1717), UniProt Q2SXU7, EC 2.3.1.180
  malonyl-[ACP] + acetyl-CoA + H(+) = 3-oxobutanoyl-[ACP] + CO2 + CoA [RHEA:12080]
  Location: Cytoplasm
  Evidence for the pathway: by sequence model
Member: Enoyl-[acyl-carrier-protein] reductase [NADH], gene fabV (BTH_I2672), UniProt Q2SV62, EC 1.3.1.9
  a 2,3-saturated acyl-[ACP] + NAD(+) = a (2E)-enoyl-[ACP] + NADH + H(+) [RHEA:10240]
  Function: Involved in the final reduction of the elongation cycle of fatty acid synthesis (FAS II). Catalyzes the reduction of a carbon-carbon double bond in an enoyl moiety that is covalently linked to an acyl carrier protein (ACP).
  Evidence for the pathway: by sequence model
